A KEGG ortholog group

Functional classification
- KEGG Orthology (KO) > Not Included in Pathway or Brite > Unclassified: signaling and cellular processes > Structural proteins

Name of this ortholog: outer membrane protein
KEGG ortholog K07280

Cross-references
- COG: COG3699

References
- Hooda Y et al. Slam is an outer membrane protein that is required for the surface display of lipidated virulence factors in Neisseria. Nat Microbiol 1:16009 (2016) PMID:27572441
- Hooda Y et al. Identification of a Large Family of Slam-Dependent Surface Lipoproteins in Gram-Negative Bacteria. Front Cell Infect Microbiol 7:207 (2017) PMID:28620585
